Pathway figure: DUBs regulating TCR signaling
Paper: Deubiquitinases as pivotal regulators of T cell functions. Xiao-Dong Yang, et al. Front Med. 2018 Aug;12(4):451-462. PMC6705128, F2
Automatic matches of the figure's words to Homo sapiens gene names (unchecked): CD28, CD4, LAT, CARMAL, USP9X, MALT1, ZAP70, OTUD7B, CYLD, USP18, USP15, MDM2

Caption: DUBs regulating TCR signaling. DUBs regulate both TCR-proximal and downstream signaling events. Otud7b deconjugates nondegradative ubiquitin chains from Zap70 to prevent its association with a negative-regulatory phosphatase, Sts1 or Sts2, thereby promoting Zap70 activation. USP9X deubiquitinates Zap70 to prevent endosome sequestration of ubiquitinated Zap70. USP15 deubiquitinates and stabilizes MDM2, an E3 ligase mediating ubiquitination and proteolysis of an NFAT family member, NFATc2, and negatively regulating TCR signaling. Several DUBs, including A20, CYLD, and USP18, deconjugate K63-linked ubiquitin chains from the TAK1/IKK signaling complex to negatively regulate this signaling pathway.
